Sustentacular cells, decrease leads to olfactory sensory neurons, decrease
Key event relationship 2362, AOP-Wiki
Upstream event: Sustentacular cells, decrease
Downstream event: olfactory sensory neurons, decrease

Part of:
- SARS-CoV-2 infection of olfactory epithelium leading to impaired olfactory function (short-term anosmia) (AOP 394)